MNXR196695: reaction in the MetaNetX namespace

Reaction: 5-(L-alanin-3-yl)-2-hydroxy-cis,cis-muconate 6-semialdehyde = muscaflavin + H(+) + H2O
Mass and charge balanced.

The same reaction in each source database:
- MetaCyc RXN-12856: 2,3-seco-dopa => H+ + muscaflavin + H2O
